MNXR142761: Demand for Disialyl-T Antigen, Golgi Apparatus

Reaction: DsT antigen (MNXM11408) [side 1] = DsT antigen (MNXM11408) [side 2]
Mass and charge balanced. Transport between compartments.

The same reaction in each source database:
- BiGG DM_dsT_antigen_g (Demand for Disialyl-T Antigen, Golgi Apparatus): DsT antigen g [model boundary] = DsT antigen g [Golgi]
- BiGG DST_ANTIGENt (Dst Antigen (Mucin O-Glycan) Export): DsT antigen g [extracellular] = DsT antigen g [Golgi]
- BiGG EX_dsT_antigen_e (Exchange of Disialyl-T Antigen): DsT antigen g [model boundary] = DsT antigen g [extracellular]
- BiGG HMR_4955 (HMR 4955): DsT antigen g [cytosol] = DsT antigen g [Golgi]
- BiGG HMR_7173 (HMR 7173): DsT antigen g [extracellular] = DsT antigen g [cytosol]
